Organism: Streptococcaceae
Source: RegPrecise 3
Regulator type: Transcription factor
Regulation mode: repressor
Genomes: Streptococcus pyogenes M1 GAS (1 genes); Streptococcus agalactiae 2603V/R (3 genes); Streptococcus mutans UA159 (3 genes); Streptococcus uberis 0140J (2 genes); Streptococcus thermophilus CNRZ1066 (2 genes); Streptococcus sanguinis SK36 (2 genes); Streptococcus suis 05ZYH33 (2 genes); Streptococcus gordonii str. Challis substr. CH1 (2 genes); Streptococcus dysgalactiae subsp. equisimilis GGS_124 (2 genes); Streptococcus equi subsp. zooepidemicus MGCS10565 (1 genes); Streptococcus gallolyticus UCN34 (1 genes)
Most common sites: AATTACTACATAGTGATA, TGATACTATATAGTGATA, AATTACTACATAGTAATA, AATAACTAATTAGTGATA, TATTACTATTTAGTGATA, TAACACTAATTAGTAGTA

Regulated gene orthologs, most conserved first:
- SDEG_0249 (Predicted NADPH-dependent FMN reductase): 9 of 11 genomes (SPy1959, SMU.125, SUB0259, str0066, SSA_1386, SGO_1300, SDEG_0249, Sez_1761, GALLO_0211)
- SAG1910 (Predicted transcriptional regulator, MarR family): 5 of 11 genomes (SAG1910, SMU.124, SUB0258, SGO_1299, SDEG_0248)
- ytjD (Nitroreductase family protein): 4 of 11 genomes (SAG1909, SMU.260, str1363, SSU05_1952)
- SAG0731 (Predicted oxidoreductase): 3 of 11 genomes (SAG0731, SSA_2106, SSU05_0518)

Regulog: SAG1910 - Streptococcaceae
Biological process: unknown
Regulator family: MarR
